N-Acetyl-9-O-acetylneuraminate (cpd02489) in ModelSEED biochemistry

formula C13H20NO10, charge -1, mass 350.0; SMILES CC(=O)N[C@H]1[C@H]([C@H](O)[C@H](O)COC(C)=O)OC(O)(C(=O)[O-])C[C@@H]1O; InChIKey NYWZBRWKDRMPAS-CHNADMEASA-M

Synonyms: N,9-O-Diacetylneuraminate

KEGG C04017; MetaCyc N-ACETYL-9-O-ACETYLNEURAMINATE

Formed in:
- Acetyl-CoA + Neu5Ac <=> CoA + N-Acetyl-9-O-acetylneuraminate (rxn01320, EC 2.3.1.45)
- Acetyl-CoA + N-Acetyl-alpha-neuraminate <=> CoA + N-Acetyl-9-O-acetylneuraminate (rxn15262, EC 2.3.1.45)
- Acetyl-CoA + N-Acetyl-beta-neuraminate <=> CoA + N-Acetyl-9-O-acetylneuraminate (rxn15263, EC 2.3.1.45)
Consumed in:
- H2O + N-Acetyl-9-O-acetylneuraminate => Acetate + H+ + Neu5Ac (rxn14320, EC 3.1.1.53)
- H2O + N-Acetyl-9-O-acetylneuraminate => Acetate + H+ + N-Acetyl-alpha-neuraminate (rxn15761, EC 3.1.1.53)
- H2O + N-Acetyl-9-O-acetylneuraminate => Acetate + H+ + N-Acetyl-beta-neuraminate (rxn15762, EC 3.1.1.53)